MNXR166583: GDP-Man:Man3GlcNAc2-PP-dolichol alpha-1,2-mannosyltransferase

Reaction: 2 GDP + an alpha-D-Man-(1->2)-alpha-D-Man-(1->2)-alpha-D-Man-(1->3)-[alpha-D-Man-(1->6)]-beta-D-Man-(1->4)-beta-D-GlcNAc-(1->4)-alpha-D-GlcNAc-diphospho-di-trans,poly-cis-dolichol = 2 GDP-alpha-D-mannose + an alpha-D-Man-(1->3)-[alpha-D-Man-(1->6)]-beta-D-Man-(1->4)-beta-D-GlcNAc-(1->4)-alpha-D-GlcNAc-diphospho-di-trans,poly-cis-dolichol
Not balanced or not checked.
EC numbers: 2.4.1.131 (GDP-Man:Man3GlcNAc2-PP-dolichol alpha-1,2-mannosyltransferase)

The same reaction in each source database:
- Rhea 29523: an alpha-D-Man-(1->3)-[alpha-D-Man-(1->6)]-beta-D-Man-(1->4)-beta-D-GlcNAc-(1->4)-alpha-D-GlcNAc-diphospho-di-trans,poly-cis-dolichol + 2 GDP-alpha-D-mannose = an alpha-D-Man-(1->2)-alpha-D-Man-(1->2)-alpha-D-Man-(1->3)-[alpha-D-Man-(1->6)]-beta-D-Man-(1->4)-beta-D-GlcNAc-(1->4)-alpha-D-GlcNAc-diphospho-di-trans,poly-cis-dolichol + 2 GDP + 2 H(+)
